Organism: Mycobacterium ulcerans (strain Agy99)

Member: Mycobacterial beta-ketoacyl-[acyl-carrier-protein] synthase III, gene fabH (MUL_0632), UniProt A0PLS8, EC 2.3.1.301
  dodecanoyl-CoA + malonyl-[ACP] + H(+) => 3-oxotetradecanoyl-[ACP] + CO2 + CoA [RHEA:43640]
  Location: Cytoplasm
  Function: Catalyzes the condensation reaction of fatty acid synthesis by the addition to an acyl acceptor of two carbons from malonyl-ACP. Catalyzes the first condensation reaction which initiates fatty acid synthesis and may therefore play a role in governing the total rate of fatty acid production. Possesses both acetoacetyl-ACP synthase and acetyl transacylase activities. Its substrate specificity determines the biosynthesis of branched-chain and/or straight-chain of fatty acids.
  Evidence for the pathway: by sequence model

Pathway: fatty acid biosynthesis (lipid metabolism) in Mycobacterium ulcerans (strain Agy99).
